Possible Homo sapiens genes, matched automatically to the figure's text: GC, VWF, MT-CO1, IL1A

Caption: Signaling pathway interaction and effects of modulators: cGMP and cAMP-dependent intracellular signaling systems in the insulin-mediated regulation of platelet aggregation in patients with metabolic disorders.
Paper: Platelet hemostasis in patients with metabolic syndrome and type 2 diabetes mellitus: cGMP- and NO-dependent mechanisms in the insulin-mediated platelet aggregation. Tatiana E. Suslova, et al. Front Physiol. 2014;5:501. PMC4283519, Figure 1
Pathway figure: Signaling pathway interaction and effects of modulators: cGMP and cAMP-dependent intracellular signaling systems in the insulin-mediated regulation of platelet aggregation in patients with metabolic disorders
